Pathway figure: ERAlpha-NRF2 signalling axis promotes bicalutamide resistance in prostate cancer
Paper: The ERα-NRF2 signalling axis promotes bicalutamide resistance in prostate cancer. Lei Tian, et al. Cell Commun Signal. 2022;20:178. PMC9661764, F5
Text mining of the figure suggests these Homo sapiens genes: ERG, GCLC, ABCC2, ABCG2, ABCB1, CD44
Text mining of the figure suggests these Mus musculus genes: Erg, Gclc, Abcc2, Abcg2, Cd44, Bc1

Caption: The overall signalling pathway. ERα-induced effects of oestrogen promote the expression of NRF2 by the binding of ERα to the NRF2 promoter at the site between − 1434 and − 1417 bp. The ERα-NRF2 signalling axis enhances the sensitivity of prostate cancer cells to bicalutamide by promoting the expression of resistance-related genes
